Tryptophan
Oryzias latipes, Comparative Toxicogenomics Database, MeSH D014364

Effects on cell and tissue processes:
- [bisphenol A affects amino acid metabolic process] which results in increased abundance of Tryptophan, in Ovary (PMID 37581432)
